Organism: Homo sapiens

Regulation collected from pathway and interaction resources:
- AR (Androgen receptor) regulates transcription of [this gene product] [HTRIdb; PMID 20610535]

Intercellular roles and location: ecm, intracellular

Target: SERPINA2
Identifier: P20848
Protein name: Alpha-1-antitrypsin-related protein